Pathway: tetrahydrofolate interconversion
Organism: Ectopseudomonas mendocina (strain ymp) (Pseudomonas mendocina)

Class: One-carbon metabolism

Member: Bifunctional protein FolD 1, gene folD1 (Pmen_2048), UniProt A4XTZ3, EC 1.5.1.5, 3.5.4.9
  (6R)-5,10-methylene-5,6,7,8-tetrahydrofolate + NADP(+) = (6R)-5,10-methenyltetrahydrofolate + NADPH [RHEA:22812]
  (6R)-5,10-methenyltetrahydrofolate + H2O = (6R)-10-formyltetrahydrofolate + H(+) [RHEA:23700]
  Evidence for the pathway: by sequence model
Member: Bifunctional protein FolD 2, gene folD2 (Pmen_3458), UniProt A4XXZ2, EC 1.5.1.5, 3.5.4.9
  (6R)-5,10-methylene-5,6,7,8-tetrahydrofolate + NADP(+) = (6R)-5,10-methenyltetrahydrofolate + NADPH [RHEA:22812]
  (6R)-5,10-methenyltetrahydrofolate + H2O = (6R)-10-formyltetrahydrofolate + H(+) [RHEA:23700]
  Function: Catalyzes the oxidation of 5,10-methylenetetrahydrofolate to 5,10-methenyltetrahydrofolate and then the hydrolysis of 5,10-methenyltetrahydrofolate to 10-formyltetrahydrofolate.
  Evidence for the pathway: by sequence model
Member: Bifunctional protein FolD 3, gene folD3 (Pmen_3471), UniProt A4XY05, EC 1.5.1.5, 3.5.4.9
  (6R)-5,10-methylene-5,6,7,8-tetrahydrofolate + NADP(+) = (6R)-5,10-methenyltetrahydrofolate + NADPH [RHEA:22812]
  (6R)-5,10-methenyltetrahydrofolate + H2O = (6R)-10-formyltetrahydrofolate + H(+) [RHEA:23700]
  Function: Catalyzes the oxidation of 5,10-methylenetetrahydrofolate to 5,10-methenyltetrahydrofolate and then the hydrolysis of 5,10-methenyltetrahydrofolate to 10-formyltetrahydrofolate.
  Evidence for the pathway: by sequence model
